# Dehydrogenase/reductase SDR family member 9 (gene DHRS9, UniProt Q9BPW9, HMDBP02607, locus 2q31.1); also called 3-alpha hydroxysteroid dehydrogenase, 3-alpha-HSD, NADP-dependent retinol dehydrogenase/reductase, RDH-E2, RDHL, Short-chain dehydrogenase/reductase retSDR8

Organism: Homo sapiens
Type: enzyme
EC: 1.1.1.209, 1.1.1.53, 1.1.1.105
Location: Microsome membrane; Endoplasmic reticulum membrane (Potential)
General function: Involved in oxidoreductase activity
Specific function: 3-alpha-hydroxysteroid dehydrogenase that converts 3- alpha-tetrahydroprogesterone (allopregnanolone) to dihydroxyprogesterone and 3-alpha-androstanediol to dihydroxyprogesterone. May play a role in the biosynthesis of retinoic acid from retinaldehyde, but seems to have low activity with retinoids. Can utilize both NADH and NADPH
Domains: adh_short (PF00106)

## Associated metabolites
NADH; NADPH; Androsterone (PMID 1576998); NADP

## Pathways
Retinol Metabolism (SMP00074); Vitamin A Deficiency (SMP00336)

## Gene Ontology
Function: catalytic activity; binding; oxidoreductase activity
Process: metabolic process; oxidation reduction

## References
PMID 15489334, PMID 12975309, PMID 10800688, PMID 11294878, PMID 11304534, PMID 12618084